pyrimidine
Metabolism Regulation Maps. Organism: Homo sapiens.

Reactions and influences:
1. CAD + ATP => CAD {phosphorylated} + ADP (catalysed by ERK1/2)
2. glutamine + ATP + HCO3- => carbamoyl-P + ADP + Pi + glutamate (catalysed by CAD {phosphorylated})

Genes: CAD, MAPK3, MAPK1

Small molecules and drugs: ATP, glutamine, HCO3-, ADP, Pi, glutamate, carbamoyl-P